wnt2ba (ZFIN:ZDB-GENE-030717-2)
GO-CAM causal activity model. Organism: Danio rerio.

Annotated activities:
- wnt2ba acts causally upstream of or within sensory epithelium regeneration [PMID 21911394]
- wnt2ba acts causally upstream of or within embryonic pectoral fin morphogenesis [PMID 12399308]